3-ketovalidoxylamine C-N-lyase
EC 4.3.3.1
Class: Lyases > Carbon-nitrogen lyases > Amine-lyases
Systematic name: 4-nitrophenyl-3-ketovalidamine 4-nitroaniline-lyase [5-D-(5/6)-5-C-(hydroxymethyl)-2,6-dihydroxycyclohex-2-en-1-one-forming]
Also called: 3-ketovalidoxylamine A C-N-lyase; p-nitrophenyl-3-ketovalidamine p-nitroaniline lyase; 4-nitrophenyl-3-ketovalidamine 4-nitroaniline-lyase

## Reaction
* 4-nitrophenyl-3-ketovalidamine = 4-nitroaniline + 5-D-(5/6)-5-C-(hydroxymethyl)-2,6-dihydroxycyclohex-2-en-1-one

## Reactions in KEGG
* 4-Nitrophenyl-3-ketovalidamine <=> 4-Nitroaniline + 5-D-(5/6)-5-C-(Hydroxymethyl)-2,6-dihydroxycyclohex-2-en-1-one (R04367)

## Substrates
* 4-nitrophenyl-3-ketovalidamine

## Products
* 4-nitroaniline; 5-D-(5/6)-5-C-(hydroxymethyl)-2,6-dihydroxycyclohex-2-en-1-one

## Comment
* Requires Ca2+. Eliminates 4-nitroaniline from 4-nitrophenyl-3-ketovalidamine, or 4-nitrophenol from 4-nitrophenyl-alpha-D-3-dehydroglucoside. Involved in the degradation of the fungicide validamycin A by Flavobacterium saccharophilum.

## History
* EC 4.3.3.1 created 1989

## References
* Asano N et al. Microbial degradation of validamycin A by Flavobacterium saccharophilum. Enzymatic cleavage of C-N linkage in validoxylamine A. J Antibiot (Tokyo) 37:859-67 (1984) PMID:6548220
* Takeuchi M et al. Purification and properties of 3-ketovalidoxylamine A C-N lyase from Flavobacterium saccharophilum. J Biochem (Tokyo) 98:1631-8 (1985) PMID:4093450
